# NUP62 (nucleoporin 62)

Organism: Homo sapiens
Source: CollecTRI2
Regulator class: candidate transcription cofactor
Content: signed links from curated resources and from text mining of abstracts (ExTRI2); counts in brackets are statements of an increase or a decrease

Activated targets (76):
- TKFC (triokinase and FMN cyclase): ExTRI2; PMID 33933676
- RPS6KB1 (ribosomal protein S6 kinase B1): ExTRI2; PMID 21981924
- HNF4A (hepatocyte nuclear factor 4 alpha): ExTRI2; PMID 33933676
- FOS (Fos proto-oncogene, AP-1 transcription factor subunit): ExTRI2; PMID 2108863, 8547224
- DLK1 (delta like non-canonical Notch ligand 1): ExTRI2; PMID 26426686
- BNIP3 (BCL2 interacting protein 3): ExTRI2; PMID 32190178
- SORD (sorbitol dehydrogenase): ExTRI2; PMID 33933676
- DDX17 (DEAD-box helicase 17): ExTRI2; PMID 9153205
- G6PD (glucose-6-phosphate dehydrogenase): ExTRI2; PMID 26583321
- DCLK1 (doublecortin like kinase 1): ExTRI2; PMID 31040926
- RAC1 (Rac family small GTPase 1): ExTRI2; PMID 26426686
- NUP88 (nucleoporin 88): ExTRI2 (3 up, 0 down); PMID 36845732, 23777819
- BDNF (brain derived neurotrophic factor): ExTRI2; PMID 18346206
- KIF2A (kinesin family member 2A): ExTRI2; PMID 25264252
- UCP1 (uncoupling protein 1): ExTRI2; PMID 16517408
- MAD2L1 (mitotic arrest deficient 2 like 1): ExTRI2; PMID 32905854
- AIRE (autoimmune regulator): ExTRI2; PMID 21145819
- IKBKB (inhibitor of nuclear factor kappa B kinase subunit beta): ExTRI2 (2 up, 0 down); PMID 22264792
- AIM2 (absent in melanoma 2): ExTRI2; PMID 27498865
- HDAC6 (histone deacetylase 6): ExTRI2; PMID 33665565
- CXCL8 (C-X-C motif chemokine ligand 8): ExTRI2 (2 up, 0 down); PMID 28082672, 27638291
- NQO1 (NAD(P)H quinone dehydrogenase 1): ExTRI2 (9 up, 1 down); PMID 35847598, 31781319, 37664430, 21821009, 31852783, 37321425, 26187356, 29241092 and 1 more
- GPX4 (glutathione peroxidase 4): ExTRI2; PMID 35968244, 35105963
- SREBF1 (sterol regulatory element binding transcription factor 1): ExTRI2; PMID 24755648
- MAPK14 (mitogen-activated protein kinase 14): ExTRI2 (2 up, 0 down); PMID 10708586, 23212914
- HRAS (HRas proto-oncogene, GTPase): ExTRI2; PMID 29858072
- PSMB5 (proteasome 20S subunit beta 5): ExTRI2; PMID 35121737
- PLAC8 (placenta associated 8): ExTRI2; PMID 34117724
- SYK (spleen associated tyrosine kinase): ExTRI2; PMID 9153205
- PSMA5 (proteasome 20S subunit alpha 5): ExTRI2; PMID 35121737
- SOD1 (superoxide dismutase 1): ExTRI2 (2 up, 1 down); PMID 28610619, 17296612, 35401244
- KHK (ketohexokinase): ExTRI2; PMID 33933676
- CCL2 (C-C motif chemokine ligand 2): ExTRI2; PMID 27638291
- HIF1A (hypoxia inducible factor 1 subunit alpha): ExTRI2; PMID 28082672
- SLC7A11 (solute carrier family 7 member 11): ExTRI2; PMID 35968244, 35105963
- CASP8 (caspase 8): ExTRI2 (4 up, 1 down); PMID 32461113, 25066322, 25596736, 36192481
- AKT1 (AKT serine/threonine kinase 1): ExTRI2 (4 up, 2 down); PMID 23257922, 25088198, 11551902, 26773517, 35605096
- TWIST1 (twist family bHLH transcription factor 1): ExTRI2 (4 up, 0 down); PMID 24927592, 35133601
- BCL2L1 (BCL2 like 1): ExTRI2; PMID 28082672
- AKR1C1 (aldo-keto reductase family 1 member C1): ExTRI2; PMID 31781319
- GCLC (glutamate-cysteine ligase catalytic subunit): ExTRI2 (2 up, 0 down); PMID 31967368, 37321425
- UTRN (utrophin): ExTRI2; PMID 25936772
- HSP90B1 (heat shock protein 90 beta family member 1): ExTRI2; PMID 27687130
- EPCAM (epithelial cell adhesion molecule): ExTRI2 (2 up, 0 down); PMID 32814771
- CCL4 (C-C motif chemokine ligand 4): ExTRI2 (2 up, 0 down); PMID 25533346
- NUP155 (nucleoporin 155): ExTRI2; PMID 23641069
- PTGFR (prostaglandin F receptor): ExTRI2; PMID 27638291
- PTGS2 (prostaglandin-endoperoxide synthase 2): ExTRI2 (3 up, 1 down); PMID 28724634, 35968244, 27638291
- NBR1 (NBR1 autophagy cargo receptor): ExTRI2; PMID 36470134
- DRAM1 (DNA damage regulated autophagy modulator 1): ExTRI2; PMID 33321290
- SNAI1 (snail family transcriptional repressor 1): ExTRI2 (2 up, 0 down); PMID 28888487
- MTOR (mechanistic target of rapamycin kinase): ExTRI2 (2 up, 0 down); PMID 34206503, 31802896
- CASP9 (caspase 9): ExTRI2; PMID 27271513
- RIPK1 (receptor interacting serine/threonine kinase 1): ExTRI2; PMID 26416459
- KIF17 (kinesin family member 17): ExTRI2; PMID 25264252
- HMOX1 (heme oxygenase 1): ExTRI2 (9 up, 2 down); PMID 35847598, 31852783, 34388345, 29241092, 37298147, 26187356, 35993019, 23933405 and 4 more
- MAPK8 (mitogen-activated protein kinase 8): ExTRI2; PMID 23023376
- BAX (BCL2 associated X, apoptosis regulator): ExTRI2 (2 up, 1 down); PMID 33321290, 27271513, 33784737
- EIF4EBP1 (eukaryotic translation initiation factor 4E binding protein 1): ExTRI2; PMID 21981924
- AR (androgen receptor): ExTRI2 (2 up, 0 down); PMID 26552607
- KDM1A (lysine demethylase 1A): ExTRI2 (2 up, 0 down); PMID 34942999
- IL1B (interleukin 1 beta): ExTRI2 (4 up, 1 down); PMID 28341848, 24587486, 27412397
- CASP3 (caspase 3): ExTRI2 (4 up, 1 down); PMID 27271513, 25066322, 36192481, 23023376, 23257922
- IL6 (interleukin 6): ExTRI2; PMID 27638291
- NFE2L2 (NFE2 like bZIP transcription factor 2): ExTRI2 (79 up, 5 down); PMID 33784737, 33198234, 27591243, 28715145, 33388433, 29232549, 33231566, 33044988 and 61 more
- KLK3 (kallikrein related peptidase 3): ExTRI2; PMID 26552607
- PARP1 (poly(ADP-ribose) polymerase 1): ExTRI2; PMID 27271513
- GPX2 (glutathione peroxidase 2): ExTRI2; PMID 31967368
- MYC (MYC proto-oncogene, bHLH transcription factor): ExTRI2 (2 up, 1 down); PMID 27211490, 35209718, 38139171
- FTH1 (ferritin heavy chain 1): ExTRI2 (2 up, 0 down); PMID 35847598, 34388345
- ABCC9 (ATP binding cassette subfamily C member 9): ExTRI2; PMID 32382014
- IGF2 (insulin like growth factor 2): ExTRI2 (4 up, 0 down); PMID 12118381, 21145819, 29858072, 12849008, 11472419, 23257922, 15774309, 11549587
- APP (amyloid beta precursor protein): ExTRI2; PMID 27573878
- NTRK1 (neurotrophic receptor tyrosine kinase 1): ExTRI2; PMID 18457658, 18598672
- ELOVL6 (ELOVL fatty acid elongase 6): ExTRI2 (3 up, 0 down); PMID 24755648
- GSTM5 (glutathione S-transferase mu 5): ExTRI2; PMID 31967368

Repressed targets (65):
- ABCA1 (ATP binding cassette subfamily A member 1): ExTRI2; PMID 31101336
- ABCG1 (ATP binding cassette subfamily G member 1): ExTRI2; PMID 31101336
- ASCL1 (achaete-scute family bHLH transcription factor 1): ExTRI2; PMID 31247197
- ATF4 (activating transcription factor 4): ExTRI2 (0 up, 2 down); PMID 28988820
- ATG12 (autophagy related 12): ExTRI2; PMID 37686237
- ATG5 (autophagy related 5): ExTRI2 (1 up, 1 down); PMID 37686237, 31111379
- ATP6V0D2 (ATPase H+ transporting V0 subunit d2): ExTRI2; PMID 26687947
- BAG1 (BAG cochaperone 1): ExTRI2; PMID 30375939
- BCL2 (BCL2 apoptosis regulator): ExTRI2 (3 up, 4 down); PMID 29368435, 28082672, 25110043, 33784737, 25338992, 32190178, 28559541
- BCL2L11 (BCL2 like 11): ExTRI2 (0 up, 3 down); PMID 35346662
- BECN1 (beclin 1): ExTRI2 (1 up, 2 down); PMID 25110043, 31111379, 27938392
- CACNA1C (calcium voltage-gated channel subunit alpha1 C): ExTRI2; PMID 30158642
- CCL5 (C-C motif chemokine ligand 5): ExTRI2 (1 up, 1 down); PMID 31235522, 27068336
- CD274 (CD274 molecule): ExTRI2 (1 up, 2 down); PMID 33486901, 38001512, 27068336
- CDKN1A (cyclin dependent kinase inhibitor 1A): ExTRI2; PMID 28125038
- CFTR (CF transmembrane conductance regulator): ExTRI2; PMID 28982193
- CHEK1 (checkpoint kinase 1): ExTRI2 (2 up, 1 down); PMID 31017975
- CTNNB1 (catenin beta 1): ExTRI2 (1 up, 1 down); PMID 35345321, 25088198
- CXCL10 (C-X-C motif chemokine ligand 10): ExTRI2; PMID 31235522
- ESR1 (estrogen receptor 1): ExTRI2 (2 up, 1 down); PMID 34575683
- FANCD2 (FA complementation group D2): ExTRI2; PMID 33051438
- FANCI (FA complementation group I): ExTRI2; PMID 33051438
- FLNA (filamin A): ExTRI2; PMID 34211088
- FOXO1 (forkhead box O1): ExTRI2; PMID 20947830
- FTO (FTO alpha-ketoglutarate dependent dioxygenase): ExTRI2; PMID 33846348
- GATA4 (GATA binding protein 4): ExTRI2 (0 up, 5 down); PMID 32788179, 29760459, 26404840, 36455594
- GJA1 (gap junction protein alpha 1): ExTRI2; PMID 36361860
- GOLGA2 (golgin A2): ExTRI2; PMID 24269155
- GRIA1 (glutamate ionotropic receptor AMPA type subunit 1): ExTRI2; PMID 36813576
- IGF1 (insulin like growth factor 1): ExTRI2; PMID 26878170
- KEAP1 (kelch like ECH associated protein 1): ExTRI2 (4 up, 8 down); PMID 32891613, 33312375, 26325428, 26012548, 26208452, 20173742, 24769730, 35091323 and 4 more
- LEP (leptin): ExTRI2 (1 up, 1 down); PMID 25533346
- MAP1LC3A (microtubule associated protein 1 light chain 3 alpha): ExTRI2; PMID 20061800
- MAP1LC3B (microtubule associated protein 1 light chain 3 beta): ExTRI2; PMID 23585825, 28828145
- MAPK1 (mitogen-activated protein kinase 1): ExTRI2 (1 up, 2 down); PMID 25940283, 16517408, 32329689
- MYOG (myogenin): ExTRI2; PMID 36499650
- NFASC (neurofascin): ExTRI2; PMID 31247197
- NLRP1 (NLR family pyrin domain containing 1): ExTRI2 (0 up, 3 down); PMID 36581625
- NLRP3 (NLR family pyrin domain containing 3): ExTRI2; PMID 35924769
- NOX4 (NADPH oxidase 4): ExTRI2 (1 up, 1 down); PMID 26231202
- NR1H3 (nuclear receptor subfamily 1 group H member 3): ExTRI2; PMID 31101336
- NR1H4 (nuclear receptor subfamily 1 group H member 4): ExTRI2; PMID 36810855
- PDGFRB (platelet derived growth factor receptor beta): ExTRI2; PMID 11489946
- PELI3 (pellino E3 ubiquitin protein ligase family member 3): ExTRI2; PMID 3504851
- PKM (pyruvate kinase M1/2): ExTRI2; PMID 35250553
- PPARG (peroxisome proliferator activated receptor gamma): ExTRI2 (0 up, 2 down); PMID 16517408, 34001883
- PPP6C (protein phosphatase 6 catalytic subunit): ExTRI2; PMID 33751937
- PRKCZ (protein kinase C zeta): ExTRI2 (1 up, 2 down); PMID 12887891, 11755531, 23023376
- PTEN (phosphatase and tensin homolog): ExTRI2; PMID 28715145
- RAD51 (RAD51 recombinase): ExTRI2 (0 up, 4 down); PMID 32588736, 31017975
- RASA1 (RAS p21 protein activator 1): ExTRI2; PMID 10688886, 8195713
- SESN2 (sestrin 2): ExTRI2; PMID 34405320
- SIRT1 (sirtuin 1): ExTRI2 (0 up, 2 down); PMID 26499368, 20947830
- SLC12A1 (solute carrier family 12 member 1): ExTRI2; PMID 27044666
- SMURF1 (SMAD specific E3 ubiquitin protein ligase 1): ExTRI2; PMID 34614303
- SNCA (synuclein alpha): ExTRI2; PMID 35169022, 33177988
- SOD2 (superoxide dismutase 2): ExTRI2; PMID 35401244
- TJP1 (tight junction protein 1): ExTRI2; PMID 34376476
- TNF (tumor necrosis factor): ExTRI2 (1 up, 1 down); PMID 28341848, 29368435
- TOMM20 (translocase of outer mitochondrial membrane 20): ExTRI2; PMID 25936772
- TP53 (tumor protein p53): ExTRI2 (2 up, 2 down); PMID 33321290, 9624897, 8089854
- TP53BP1 (tumor protein p53 binding protein 1): ExTRI2; PMID 34211088
- TRAF6 (TNF receptor associated factor 6): ExTRI2; PMID 28341848
- TRIM63 (tripartite motif containing 63): ExTRI2; PMID 37872562
- VDR (vitamin D receptor): ExTRI2; PMID 37056928

Targets with no sign in the literature, given a positive sign by the database's default rules (20):
- CCNL2 (cyclin L2): ExTRI2; PMID 24282423
- IAPP (islet amyloid polypeptide): ExTRI2; PMID 25036708
- NOTCH1 (notch receptor 1): ExTRI2; PMID 30207627
- SUMO1 (small ubiquitin like modifier 1): ExTRI2; PMID 37833712
- VPS11 (VPS11 core subunit of CORVET and HOPS complexes): ExTRI2; PMID 28828145
- PMAIP1 (phorbol-12-myristate-13-acetate-induced protein 1): ExTRI2; PMID 29758299
- ERCC2 (ERCC excision repair 2, TFIIH core complex helicase subunit): ExTRI2; PMID 30860024
- IRS1 (insulin receptor substrate 1): ExTRI2; PMID 29786968
- CCN2 (cellular communication network factor 2): ExTRI2; PMID 26416451
- MAPK3 (mitogen-activated protein kinase 3): ExTRI2; PMID 20154642
- TMPRSS2 (transmembrane serine protease 2): ExTRI2; PMID 26552607
- TARDBP (TAR DNA binding protein): ExTRI2; PMID 34075102
- LINC01607 (long independently transcribed non-coding RNA 1607): ExTRI2; PMID 37783391
- IL4I1 (interleukin 4 induced 1): ExTRI2; PMID 16029492
- MECP2 (methyl-CpG binding protein 2): ExTRI2; PMID 36633103
- NPC1 (NPC intracellular cholesterol transporter 1): ExTRI2; PMID 8608894
- HSF2 (heat shock transcription factor 2): ExTRI2; PMID 9367915
- RAD54L2 (RAD54 like 2): ExTRI2; PMID 26412716
- NDUFA2 (NADH:ubiquinone oxidoreductase subunit A2): ExTRI2; PMID 34453106
- TRIM16 (tripartite motif containing 16): ExTRI2; PMID 30525100
